1,4-dihydroxy-2-naphthoate biosynthesis in Escherichia coli O8 (strain IAI1)

Class: Quinol/quinone metabolism

Sub-pathway: 1,4-dihydroxy-2-naphthoate from chorismate
Step 2 of 7: 2-succinyl-5-enolpyruvyl-6-hydroxy-3-cyclohexene-1-carboxylate synthase, gene menD (ECIAI1_2342), UniProt B7M5U7, EC 2.2.1.9
  isochorismate + 2-oxoglutarate + H(+) = 5-enolpyruvoyl-6-hydroxy-2-succinyl-cyclohex-3-ene-1-carboxylate + CO2 [RHEA:25593]
  Cofactors: Mg(2+), Mn(2+), thiamine diphosphate
  Function: Catalyzes the thiamine diphosphate-dependent decarboxylation of 2-oxoglutarate and the subsequent addition of the resulting succinic semialdehyde-thiamine pyrophosphate anion to isochorismate to yield 2-succinyl-5-enolpyruvyl-6-hydroxy-3-cyclohexene-1-carboxylate (SEPHCHC).
  Evidence for the pathway: by sequence model
Step 3 of 7: 2-succinyl-6-hydroxy-2,4-cyclohexadiene-1-carboxylate synthase, gene menH (ECIAI1_2341), UniProt B7M5U6, EC 4.2.99.20
  5-enolpyruvoyl-6-hydroxy-2-succinyl-cyclohex-3-ene-1-carboxylate = (1R,6R)-6-hydroxy-2-succinyl-cyclohexa-2,4-diene-1-carboxylate + pyruvate [RHEA:25597]
  Function: Catalyzes a proton abstraction reaction that results in 2,5-elimination of pyruvate from 2-succinyl-5-enolpyruvyl-6-hydroxy-3-cyclohexene-1-carboxylate (SEPHCHC) and the formation of 2-succinyl-6-hydroxy-2,4-cyclohexadiene-1-carboxylate (SHCHC).
  Evidence for the pathway: by sequence model
Step 4 of 7: o-succinylbenzoate synthase, gene menC (ECIAI1_2339), UniProt B7M5U4, EC 4.2.1.113
  (1R,6R)-6-hydroxy-2-succinyl-cyclohexa-2,4-diene-1-carboxylate = 2-succinylbenzoate + H2O [RHEA:10196]
  Cofactors: a divalent metal cation
  Function: Converts 2-succinyl-6-hydroxy-2,4-cyclohexadiene-1-carboxylate (SHCHC) to 2-succinylbenzoate (OSB).
  Evidence for the pathway: by sequence model
